PIK3R1: pathway-derived functional interactions
Reactome functional interaction network. Organism: Homo sapiens.

PIK3R1 acts on [activation, inhibition, same complex, shared input] GAB1.
PIK3R1 acts on [activation, inhibition] RHOA.
PIK3R1 acts on [activation, same complex, shared input] STAT3.
PIK3R1 acts on [activation, shared input] NFKB1, RELA.
PIK3R1 acts on [activation] AKT1, ARF6, BTK, CDK4, CRK, DAPP1, MAP2K1, MAP2K2, MDM2, MTOR, MYC, PDPK1, PRKCD, PRKCZ, PXN, SGMS1, SMPD1, TIAM1, TRPV1, UGCG.
PIK3R1 acts on and is acted on by [activation, catalysis, same complex, shared input] PTK2.
PIK3R1 acts on and is acted on by [activation, same complex, same reaction, shared input] JAK2.
PIK3R1 acts on and is acted on by [activation, same complex, shared input] NGF, NTRK1, VAV1.
PIK3R1 acts on and is acted on by [activation] BCAR1, CDC42, RPS6KB1, VAV2.
PIK3R1 acts on and is inhibited (-) by [activation, inhibition, same complex, shared input] RAC1.
PIK3R1 acts on and is inhibited (-) by [activation, inhibition] PTEN.
PIK3R1 is acted on by [activation, catalysis, same complex, shared input] CD80.
PIK3R1 is acted on by [activation, predicted] GHR.
PIK3R1 is acted on by [activation, same complex, same reaction, shared input] GDNF, GFRA1, HRAS, LYN, RET, SRC.
PIK3R1 is acted on by [activation, same complex, shared input] AGAP2, ANGPT1, CBL, CD28, CSF2RB, EGF, FCGR3A, FRS2, FYN, GNB1, GNG2, GRB2, HGF, ICOS, IL1RAP, IL2, IL2RA, IL2RB, IL2RG, IL3, IL3RA, IL5, IL5RA, IRS1, IRS2, ITGA6, JAK1, JAK3, KDR, KIT, KITLG, LCK, MET, NTF3, NTRK3, PDGFB, PDGFRA, PDGFRB, PTPN11, SHC1, SOS1, SYK, TEK, YWHAZ.
PIK3R1 is acted on by [activation, same reaction] CD79A, CD79B, IL12B, IL12RB1, IL23A, IL23R, TYK2.
PIK3R1 is acted on by [activation, shared input] ITGB4.
PIK3R1 is acted on by [activation] ACTN1, ACTN3, AFDN, AGTR2, ANGPT2, ARF1, CAPN1, CDH1, CDH2, CDKN2A, CRKL, CSK, CTNNA1, CTNNB1, CTNND1, DKFZP666O0110, DLG1, EFNB1, EFNB2, ELE1-RET, EPHB1, EPHB2, EPHB4, F11R, FCER1A, FCER1G, FCERI, FES, FLT1, FLT4, GH1, GNAI1, GNGT1, ICOSLG, IFNG, IFNGR1, IGF-I, IGF1, IGF1R, IGHE, IL1RL1, IL33, IL4, IL4R, INS, INSR, IRAK1, IRAK4, ITGAV, ITGB1, ITGB3, JUP, KIT-LIGAND, LPAR1, LPAR2, LPAR3, MPL, MS4A2, MYD88, NECTIN3, NGFR, NR3C1, NTN1, PGF, PTPN6, RAP1A, RAP1B, S1PR1, SDC2, SHANK3, SP1, THPO, TRAF6, UNC5B, VCL, VEGF, VEGFC, VEGFD, VEGFR1.
PIK3R1 is acted on by [catalysis] PTK2B.
PIK3R1 is acted on by [expression control] MAFF.
PIK3R1 is functionally linked, without direction, to [same complex, same reaction, shared input] BDNF.
PIK3R1 is functionally linked, without direction, to [same complex, shared input] ALK, ALKAL1, ALKAL2, AR, AREG, ARTN, AXL, B2M, BCR, BTC, CD19, CD247, CD2AP, CD3G, CD86, CDC37, CEP43, CLIP1, CLTC, CNTRL, CSF1, CSF1R, CSF2, CSF2RA, CUX1, DAB1, DCTN1, EFNA1, EGFR, EML4, EPGN, EPHA2, EPO, EPOR, ERBB2, ERBB3, ERBB4, EREG, ERLIN2, ESR1, ETV6, FCGR1A, FCGR2A, FGF1, FGF10, FGF16, FGF17, FGF18, FGF19, FGF2, FGF20, FGF22, FGF23, FGF3, FGF4, FGF5, FGF6, FGF7, FGF8, FGF9, FGFR1, FGFR1OP2, FGFR2, FGFR3, FGFR4, FLT3, FLT3LG, FN1, GAB2, GAB3, GFRA2, GFRA3, GFRA4, GNA11, GNA14, GNA15, GNAQ, GOLGB1, GP1BA, GP1BB, GP5, GP9, GRAP2, GRB10, GSN, HBEGF, HCK, HLA-E, HSP90AA1, IGHG1, IGHG2, IGHG3, IGHG4, IGHV, IGHV1-2, IGHV1-46, IGHV1-69, IGHV2-5, IGHV2-70, IGHV3-11, IGHV3-13, IGHV3-23, IGHV3-30, IGHV3-33, IGHV3-48, IGHV3-53, IGHV3-7, IGHV3-9, IGHV4-34, IGHV4-39, IGHV4-59, IGHV7-81, IGKC, IGKV1-12, IGKV1-16, IGKV1-17, IGKV1-33, IGKV1-39, IGKV1-5, IGKV1D-12, IGKV1D-16, IGKV2-29, IGKV2-30, IGKV2D-28, IGKV2D-30, IGKV2D-40, IGKV3-11, IGKV3-15, IGKV3-20, IGKV3D-20, IGKV4-1, IGKV5-2, IGLC1, IGLC2, IGLC3, IGLC6, IGLC7, IGLV, IGLV1-40, IGLV1-44, IGLV1-47, IGLV1-51, IGLV2-11, IGLV2-14, IGLV2-23, IGLV2-8, IGLV3-1, IGLV3-19, IGLV3-21, IGLV3-25.
PIK3R1 is functionally linked, without direction, to [same complex, shared input] IGLV3-27, IGLV6-57, IGLV7-43, IL1B, IL1R1, IL34, INPP5D, INPPL1, KIF5B, KIRREL1, KL, KLB, KLRC2, KLRD1, KLRK1, KRAS, LAT2, LTK, NFKBIA, NPHS1, NPM1, NRAS, NRG1, NRG2, NRG4, NRTN, NTF4, NTRK2, PDGFA, PELP1, PIK3AP1, PIK3CA, PLCG2, PSPN, RAC2, RELN, RHOG, RHOU, SH2D2A, SPTBN1, STAT1, STRN, TGFA, THOC5, TRAT1, TREM2, TRIM24, TYROBP, V1-11, V1-13, V1-16, V1-20, V1-3, V1-5, V1-7, V1-9, V2-11, V2-15, V2-17, V2-19, V2-8, V3-2, V3-3, V3-4, V4-1, V4-2, V4-6, V5-1, V5-4, V5-6, VEGFA, VLDLR, VWF, YES1, ZMYM2.
PIK3R1 is functionally linked, without direction, to [same complex] PIK3CB, PIK3CD.
PIK3R1 is functionally linked, without direction, to [same reaction, shared input] PIK3C2B.
PIK3R1 is functionally linked, without direction, to [same reaction] CD2, PRKCE, RAF1, SMO.
PIK3R1 is functionally linked, without direction, to [shared input] EPB41L1.
PIK3R1 is inhibited by (-) [inhibition] CDC25A, PTPN1.